chloramine-T
Homo sapiens, Comparative Toxicogenomics Database, MeSH C016300

Chloramine-T results in increased expression of protein:
- CXCL8, ICAM1, IL1B (PMID 38360295)
- CD86 (PMID 19665512)

Chloramine-T results in decreased expression of protein:
- MUC1 (PMID 38360295)
- SELP (PMID 11441983)

Chloramine-T results in increased expression of mRNA:
- HMOX1 (PMID 26244607)

Interactions in context:
- chloramine-T results in increased oxidation of and results in decreased activity of KCNH2 protein (PMID 17624316)
- MSRA protein results in decreased susceptibility to chloramine-T (PMID 19085252)
- S-methylcysteine promotes the reaction [MSRA protein results in decreased susceptibility to chloramine-T] (PMID 19085252)

Effects on cell and tissue processes:
- chloramine-T affects positive regulation of cell death, in Cell Line, Tumor (PMID 23022493)
- Dimethyl Sulfoxide inhibits the reaction [Resveratrol inhibits the reaction [chloramine-T affects positive regulation of cell death]], in Cell Line, Tumor (PMID 23022493)
- Dimethyl Sulfoxide promotes the reaction [chloramine-T affects positive regulation of cell death], in Cell Line, Tumor (PMID 23022493)
- Resveratrol inhibits the reaction [chloramine-T affects positive regulation of cell death], in Cell Line, Tumor (PMID 23022493)
- chloramine-T affects response to toxic substance, in Cell Line, Tumor (PMID 23022493)
- Dimethyl Sulfoxide inhibits the reaction [Resveratrol inhibits the reaction [chloramine-T affects response to toxic substance]], in Cell Line, Tumor (PMID 23022493)
- Dimethyl Sulfoxide promotes the reaction [chloramine-T affects response to toxic substance], in Cell Line, Tumor (PMID 23022493)
- Resveratrol inhibits the reaction [chloramine-T affects response to toxic substance], in Cell Line, Tumor (PMID 23022493)
